Text mining of the figure suggests these Homo sapiens genes: TNFSF11, TNFRSF11A, NFKBIA, CD40, ARHGEF7, ASCC1, H3P40, RELA, SYT1, GORASP1, WNK1, CTSK, TGFB2

Caption: Schematic illustration of this study. The “lotus-type” topography on PEEK was fabricated within a short time by controlling the agitation speed of sulfonation. The minimal dimension (SP450) showed greater potential in reducing calcium influx through PIEZO1 to modulate nonactivated macrophage polarization to an anti-inflammatory M2 phenotype, inducing the secretion of anti-inflammatory cytokines, and suppressing osteoclastic differentiation of macrophages through the inhibition of NF-κB signaling pathway by down-regulating TGF-β2. The favorable local immune environment eventually facilitates new bone formation and osseointegration
Paper: Regulation of immune microenvironments by polyetheretherketone surface topography for improving osseointegration. Yuqing Zhao, et al. J Nanobiotechnology. 2025;23(NA). PMC11895393, F1
Pathway figure: This study
